Xylose
Brugia malayi, Comparative Toxicogenomics Database, MeSH D014994

Xylose analog results in decreased activity of protein:
- GCLC, GSR (PMID 12659765)
